A biochemical reaction

Equation:
(2S)-3-(1H-Indol-3-yl)-2-isocyanopropanoate + 2-Oxoglutarate + Oxygen <=> 3-[(Z)-2-Isocyanoethenyl]-1H-indole + Succinate + 2 CO2 + H2O

Compounds:
  H2O (C00001, H2O)
  Oxygen (C00007, O2)
  CO2 (C00011, CO2)
  2-Oxoglutarate (C00026, C5H6O5)
  Succinate (C00042, C4H6O4)
  (2S)-3-(1H-Indol-3-yl)-2-isocyanopropanoate (C21892, C12H10N2O2)
  3-[(Z)-2-Isocyanoethenyl]-1H-indole (C21893, C11H8N2)

This reaction is (2S)-3-(1H-indol-3-yl)-2-isocyanopropanoate,2-oxoglutarate:oxygen oxidoreductase (decarboxylating, 3-[(Z)-2-isocyanoethenyl]-1H-indole-forming).
KEGG reaction R12082

Enzymes:
  3-[(Z)-2-isocyanoethenyl]-1H-indole synthase (EC 1.14.20.11)

Cross-references:
  RHEA: 56703
